Reaction: H(+) (MNXM1) [side 1] + ADP (MNXM40333) [side 1] + 1,2-didodecanoyl-sn-glycero-3-phosphoethanolamine (MNXM733471) [side 2] + phosphate (MNXM9) [side 1] = ATP (MNXM3) [side 1] + 1,2-didodecanoyl-sn-glycero-3-phosphoethanolamine (MNXM733471) [side 1] + H2O (WATER) [side 1]
Mass and charge balanced. Transport between compartments.
Compounds:
- H(+) (MNXM1; mnx:PROTON), H, charge 1, SMILES [H+]
- ADP (MNXM40333; chebi:456216), C10H12N5O10P2, charge -3, SMILES NC1=NC=NC2=C1N=CN2[C@@H]1O[C@H](COP(=O)([O-])OP(=O)([O-])[O-])[C@@H](O)[C@H]1O
- 1,2-didodecanoyl-sn-glycero-3-phosphoethanolamine (MNXM733471; chebi:183653), C29H58NO8P, charge 0, SMILES CCCCCCCCCCCC(=O)OCC(COP(=O)(O)OCCN)OC(=O)CCCCCCCCCCC
- phosphate (MNXM9; chebi:43474), HO4P, charge -2, SMILES [H]OP(=O)([O-])[O-]
- ATP (MNXM3; chebi:30616), C10H12N5O13P3, charge -4, SMILES NC1=NC=NC2=C1N=CN2[C@@H]1O[C@H](COP(=O)([O-])OP(=O)([O-])OP(=O)([O-])[O-])[C@@H](O)[C@H]1O
- H2O (WATER; mnx:WATER), H2O, charge 0, SMILES [H]O[H]

The same reaction in each source database:
- BiGG: ADP C10H12N5O10P2 [cytosol] + H+ [cytosol] + Phosphate [cytosol] + Phosphatidylethanolamine (didodecanoyl, n-C12:0) [periplasm] = ATP C10H12N5O13P3 [cytosol] + H2O H2O [cytosol] + Phosphatidylethanolamine (didodecanoyl, n-C12:0) [cytosol]

Names: Phosphatidylethanolamine transport via ABC system (n-C12:0, periplasm)

Source identifiers: BiGG PE120abcpp
MetaNetX MNXR102441
